Reaction: L-alanine + a holo-PCPII domain within [AprJ NRPS] + ATP = diphosphate + L-alanyl-[PCPII domain within AprJ NRPS] + AMP
Mass and charge balanced.
Compounds:
- L-alanine (MNXM1105732; chebi:57972), C3H7NO2, charge 0, SMILES C[C@H]([NH3+])C(=O)[O-]
- a holo-PCPII domain within [AprJ NRPS] (MNXM1562717; metacycM:AprJ-PCP2-Domain), C14H25N3O8PS*2, charge -1, SMILES [*]N[C@@H](COP(=O)([O-])OCC(C)(C)[C@@H](O)C(=O)NCCC(=O)NCCS)C([*])=O
- ATP (MNXM3; chebi:30616), C10H12N5O13P3, charge -4, SMILES NC1=NC=NC2=C1N=CN2[C@@H]1O[C@H](COP(=O)([O-])OP(=O)([O-])OP(=O)([O-])[O-])[C@@H](O)[C@H]1O
- diphosphate (MNXM11; chebi:33019), HO7P2, charge -3, SMILES [H]OP(=O)([O-])OP(=O)([O-])[O-]
- L-alanyl-[PCPII domain within AprJ NRPS] (MNXM1562690; metacycM:Alanyl-PCP2-AprJ), C17H31N4O9PS*2, charge 0, SMILES [*]N[C@@H](COP(=O)([O-])OCC(C)(C)[C@@H](O)C(=O)NCCC(=O)NCCSC(=O)[C@H](C)[NH3+])C([*])=O
- AMP (MNXM728294; chebi:456215), C10H12N5O7P, charge -2, SMILES NC1=NC=NC2=C1N=CN2[C@@H]1O[C@H](COP(=O)([O-])[O-])[C@@H](O)[C@H]1O

The same reaction in each source database:
- MetaCyc: L-alanine + a holo-PCPII domain within [AprJ NRPS] + ATP => L-alanyl-[PCPII domain within AprJ NRPS] + AMP + diphosphate

Names: L-alanine--[L-alanyl-carrier protein] ligase
EC numbers: 6.2.1.67 (L-alanine--[L-alanyl-carrier protein] ligase)
Source identifiers: MetaCyc RXN-23091
MetaNetX MNXR199782
